Protein: NRP1 (neuropilin 1)
Species: Homo sapiens
Database: PhosphoSitePlus regulatory sites
Protein type: Membrane protein, integral; Receptor, misc.
UniProt: O14786

Modified sites with a known effect (1):
- Y297 phosphorylation: QITASSQySTNWSAE | domain F5_F8_type_C | function: molecular association, regulation; phosphorylation | process: cell motility, induced | protein binding: NRP1 (induced) | note: binding to NRP1 is required for FAK signaling | PMID 21653826
